iG2583_1286: Purine and Pyrimidine Biosynthesis
Organism: Escherichia coli O55:H7 str. CB9615
26 reactions and 22 genes.

reaction | equation | compartment | EC | gene rule | PMID
Phosphoribosylaminoimidazole carboxylase (mutase rxn) | 5-amino-1-(5-phospho-D-ribosyl)imidazole-4-carboxylate <=> 5-phosphoribosyl-5-carboxyaminoimidazole | cytosol | 5.4.99.18 | purE [G2583_0643] | -
Aspartate carbamoyltransferase | L-Aspartate + Carbamoyl phosphate => N-Carbamoyl-L-aspartate + H+ + Phosphate | cytosol | 2.1.3.2 | (pyrI [G2583_5074] and pyrB [G2583_5075]) or pyrB [G2583_5075] | -
Dihydroorotase | (S)-Dihydroorotate + H2O <=> N-Carbamoyl-L-aspartate + H+ | cytosol | 3.5.2.3 | pyrC [G2583_1321] | -
CTP synthase (glutamine) | ATP + L-Glutamine + H2O + UTP => ADP + CTP + L-Glutamate + 2 H+ + Phosphate | cytosol | 6.3.4.2 | pyrG [G2583_3432] | -
Dihydoorotic acid dehydrogenase (quinone8) | (S)-Dihydroorotate + Ubiquinone-8 => Orotate + Ubiquinol-8 | cytosol | - | pyrD [G2583_1180] | -
Orotate phosphoribosyltransferase | Orotidine 5'-phosphate + Diphosphate <=> Orotate + 5-Phospho-alpha-D-ribose 1-diphosphate | cytosol | 2.4.2.10 | pyrE [G2583_4378] | -
Glutamine phosphoribosyldiphosphate amidotransferase | L-Glutamine + H2O + 5-Phospho-alpha-D-ribose 1-diphosphate => L-Glutamate + Diphosphate + 5-Phospho-beta-D-ribosylamine | cytosol | 2.4.2.14 | purF [G2583_2849] | -
Phosphoribosylglycinamide synthase | ATP + Glycine + 5-Phospho-beta-D-ribosylamine <=> ADP + N1-(5-Phospho-D-ribosyl)glycinamide + H+ + Phosphate | cytosol | 6.3.4.13 | purD [G2583_4823] | -
Phosphoribosylglycinamide formyltransferase | 10-Formyltetrahydrofolate + N1-(5-Phospho-D-ribosyl)glycinamide <=> N2-Formyl-N1-(5-phospho-D-ribosyl)glycinamide + H+ + 5,6,7,8-Tetrahydrofolate | cytosol | 2.1.2.2 | purN [G2583_3023] | -
Phosphoribosylformylglycinamidine synthase | ATP + N2-Formyl-N1-(5-phospho-D-ribosyl)glycinamide + L-Glutamine + H2O => ADP + 2-(Formamido)-N1-(5-phospho-D-ribosyl)acetamidine + L-Glutamate + H+ + Phosphate | cytosol | 6.3.5.3 | purL [G2583_3088] | -
Phosphoribosylaminoimidazole synthase | ATP + 2-(Formamido)-N1-(5-phospho-D-ribosyl)acetamidine => ADP + 5-amino-1-(5-phospho-D-ribosyl)imidazole + 2 H+ + Phosphate | cytosol | 6.3.3.1 | purM [G2583_3022] | -
Phosphoribosylaminoimidazole carboxylase | 5-amino-1-(5-phospho-D-ribosyl)imidazole + ATP + Bicarbonate => 5-phosphoribosyl-5-carboxyaminoimidazole + ADP + H+ + Phosphate | cytosol | 6.3.4.18 | purK [G2583_0642] | -
Phosphoribosylaminoimidazolecarboxamide formyltransferase | 10-Formyltetrahydrofolate + 5-Amino-1-(5-Phospho-D-ribosyl)imidazole-4-carboxamide <=> 5-Formamido-1-(5-phospho-D-ribosyl)imidazole-4-carboxamide + 5,6,7,8-Tetrahydrofolate | cytosol | 2.1.2.3 | purH [G2583_4824] | -
IMP cyclohydrolase | H2O + IMP <=> 5-Formamido-1-(5-phospho-D-ribosyl)imidazole-4-carboxamide | cytosol | 2.1.2.3, 3.5.4.10 | purH [G2583_4824] | -
GAR transformylase-T | ATP + Formate + N1-(5-Phospho-D-ribosyl)glycinamide => ADP + N2-Formyl-N1-(5-phospho-D-ribosyl)glycinamide + H+ + Phosphate | cytosol | 2.1.2.- | purT [G2583_2301] | -
Dihydroorotic acid (menaquinone-8) | (S)-Dihydroorotate + Menaquinone 8 => Menaquinol 8 + Orotate | cytosol | - | pyrD [G2583_1180] | -
Orotidine-5'-phosphate decarboxylase | H+ + Orotidine 5'-phosphate => CO2 + UMP | cytosol | 4.1.1.23 | pyrF [G2583_1622] | -
Phosphoribosylaminoimidazolesuccinocarboxamide synthase | 5-amino-1-(5-phospho-D-ribosyl)imidazole-4-carboxylate + L-Aspartate + ATP => (S)-2-[5-Amino-1-(5-phospho-D-ribosyl)imidazole-4-carboxamido]succinate + ADP + H+ + Phosphate | cytosol | 6.3.2.6 | purC [G2583_2999] | -
Adenylosuccinate lyase | (S)-2-[5-Amino-1-(5-phospho-D-ribosyl)imidazole-4-carboxamido]succinate <=> 5-Amino-1-(5-Phospho-D-ribosyl)imidazole-4-carboxamide + Fumarate | cytosol | 4.3.2.2 | purB [G2583_1407] | -
Adenylsuccinate lyase | N6-(1,2-Dicarboxyethyl)-AMP <=> AMP + Fumarate | cytosol | 4.3.2.2 | purB [G2583_1407] | -
Fumarate dependent DHORD | (S)-Dihydroorotate + Fumarate => Orotate + Succinate | cytosol | 1.3.98.1 | - | -
Phosphoribosylaminoimidazolesuccinocarboxamide synthase | 5-amino-1-(5-phospho-D-ribosyl)imidazole-4-carboxylate + L-Aspartate + ATP <=> (S)-2-[5-Amino-1-(5-phospho-D-ribosyl)imidazole-4-carboxamido]succinate + ADP + H+ + Phosphate | cytosol | 6.3.2.6 | purC [G2583_2999] | -
Adenylosuccinate synthase | L-Aspartate + GTP + IMP => N6-(1,2-Dicarboxyethyl)-AMP + GDP + 2 H+ + Phosphate | cytosol | 6.3.4.4 | purA [G2583_5004] | -
GMP reductase | GMP + 2 H+ + NADPH => IMP + NADP+ + Ammonium | cytosol | 1.7.1.7 | guaC [G2583_0108] | -
IMP dehydrogenase | H2O + IMP + NAD+ => H+ + NADH + Xanthosine 5'-phosphate | cytosol | 1.1.1.205 | guaB [G2583_3032] | -
GMP synthase | ATP + L-Glutamine + H2O + Xanthosine 5'-phosphate => AMP + L-Glutamate + GMP + 2 H+ + Diphosphate | cytosol | 6.3.5.2 | guaA [G2583_3031] | -